Relations of Homo sapiens PYY2 in Comparative Toxicogenomics Database, through Pathway Commons

PYY2 is affected by Resveratrol [PMID 23557933]; aristolochic acid A [PMID 33212167]; benzo[a]pyrene [PMID 27901495]; bisphenol A [PMID 31601247]; folic acid [PMID 21867686]; valproic acid [PMID 29154799].